Compound: L-Glutamyl 5-phosphate
KEGG compound C03287
Also called: L-Glutamate 5-phosphate

Properties
Formula: C5H10NO7P
Exact mass: 227.0195
Mol weight: 227.11

Reactions
ATP + L-Glutamate <=> ADP + L-Glutamyl 5-phosphate (R00239, EC 2.7.2.11)
L-Glutamate 5-semialdehyde + Orthophosphate + NADP+ <=> L-Glutamyl 5-phosphate + NADPH + H+ (R03313, EC 1.2.1.41)

Pathways
Arginine and proline metabolism (map00330)
Carbapenem biosynthesis (map00332)
Metabolic pathways (map01100)
Biosynthesis of secondary metabolites (map01110)
Biosynthesis of amino acids (map01230)

Modules
Proline biosynthesis, glutamate => proline (M00015)

Cross-references
PubChem: 6144
PDB-CCD: VHF[PDBj]
NIKKAJI: J40.070J
